Reaction: H(+) [side 1] + ADP [side 1] + 1-[(8Z,11Z,14Z,17Z)-icosatetraenoyl]-sn-glycero-3-phosphocholine [side 2] + phosphate [side 1] = ATP [side 1] + 1-[(8Z,11Z,14Z,17Z)-icosatetraenoyl]-sn-glycero-3-phosphocholine [side 1] + H2O [side 1]
Mass and charge balanced. Transport between compartments.
Compounds:
- H(+) (MNXM1; mnx:PROTON), H, charge 1, SMILES [H+]
- ADP (MNXM40333; chebi:456216), C10H12N5O10P2, charge -3, SMILES NC1=NC=NC2=C1N=CN2[C@@H]1O[C@H](COP(=O)([O-])OP(=O)([O-])[O-])[C@@H](O)[C@H]1O
- 1-[(8Z,11Z,14Z,17Z)-icosatetraenoyl]-sn-glycero-3-phosphocholine (MNXM60759; chebi:86259), C28H50NO7P, charge 0, SMILES CC/C=C\C/C=C\C/C=C\C/C=C\CCCCCCC(=O)OC[C@@H](O)COP(=O)([O-])OCC[N+](C)(C)C
- phosphate (MNXM9; chebi:43474), HO4P, charge -2, SMILES [H]OP(=O)([O-])[O-]
- ATP (MNXM3; chebi:30616), C10H12N5O13P3, charge -4, SMILES NC1=NC=NC2=C1N=CN2[C@@H]1O[C@H](COP(=O)([O-])OP(=O)([O-])OP(=O)([O-])[O-])[C@@H](O)[C@H]1O
- H2O (WATER; mnx:WATER), H2O, charge 0, SMILES [H]O[H]

The same reaction in each source database:
- BiGG: ADP C10H12N5O10P2 [cytosol] + H+ [cytosol] + Phosphate [cytosol] + 1-Eicosatetraenoylglycerophosphocholine (Delta 8, 11, 14, 17), Sn1-Lpc (20:4) [extracellular] = ATP C10H12N5O13P3 [cytosol] + H2O H2O [cytosol] + 1-Eicosatetraenoylglycerophosphocholine (Delta 8, 11, 14, 17), Sn1-Lpc (20:4) [cytosol]
- VMH: Water [cytosol] + ATP [cytosol] + 1-Eicosatetraenoylglycerophosphocholine (Delta 8, 11, 14, 17), Sn1-Lpc (20:4) [cytosol] => h [cytosol] + ADP [cytosol] + hydrogenphosphate [cytosol] + 1-Eicosatetraenoylglycerophosphocholine (Delta 8, 11, 14, 17), Sn1-Lpc (20:4) [extracellular]

Names: Transport of 1-Eicosatetraenoylglycerophosphocholine (Delta 8, 11, 14, 17), Sn1-Lpc (20:4)

Source identifiers: BiGG PCHOLN204_HSABCt, VMH PCHOLN204_HSABCt
MetaNetX MNXR160406
